USP22: innate immunity interactions
Curated in InnateDB. Organism: Homo sapiens.

NFATC2 interacts with USP22 (physical association). anti tag coimmunoprecipitation, epithelial cell, embryonic kidney cell line, PMID 24561192; affinity chromatography technology, PMID 24561192